RHEA:28002: beta-D-fructose 6-phosphate = dihydroxyacetone + D-glyceraldehyde 3-phosphate

Participants:
- beta-D-fructose 6-phosphate [β-D-fructofuranose 6-phosphate(2−)]: CHEBI:57634; formula C6H11O9P, charge -2; SMILES O=P([O-])([O-])OC[C@H]1O[C@](O)(CO)[C@@H](O)[C@@H]1O
- dihydroxyacetone: CHEBI:16016; formula C3H6O3, charge 0; SMILES O=C(CO)CO
- D-glyceraldehyde 3-phosphate [D-glyceraldehyde 3-phosphate(2−)]: CHEBI:59776; formula C3H5O6P, charge -2; SMILES O=C[C@H](O)COP(=O)([O-])[O-]
Reaction SMILES (left to right): O=P([O-])([O-])OC[C@H]1O[C@](O)(CO)[C@@H](O)[C@@H]1O>>O=C(CO)CO.[H]C(=O)[C@H](O)COP(=O)([O-])[O-]
Status: approved, chemically balanced.
Gene Ontology function: GO:0097023 fructose 6-phosphate aldolase activity
Cross-references: EcoCyc RXN0-313; MetaCyc RXN0-313

Enzymes curated in Swiss-Prot (38 proteins, 34 organisms):
- Escherichia coli (strain K12): fsaB, Fructose-6-phosphate aldolase 2 (P32669; experimental; PMID:11120740); fsaA, Fructose-6-phosphate aldolase 1 (P78055; experimental; PMID:11120740, PMID:17985886, PMID:19554584)
- Homo sapiens (Human): DCPH1, Damage-control phosphatase 1 (Q9H993; experimental; PMID:32682077)
- Saccharomyces cerevisiae (strain ATCC 204508 / S288c) (Baker's yeast): YMR027W, Damage-control phosphatase YMR027W (Q04371; experimental; PMID:27322068)
- Bos taurus (Bovine): DCPH1, Damage-control phosphatase 1 (A3KMX8; by similarity)
- Danio rerio (Zebrafish) (Brachydanio rerio): dcph1, Damage-control phosphatase 1 (Q58EM4; by similarity)
- Enterobacter sp. (strain 638): fsa, Fructose-6-phosphate aldolase (A4W8H0; by sequence model)
- Escherichia coli O157:H7: fsaA, Fructose-6-phosphate aldolase 1 (P58423; by sequence model); fsaB, Fructose-6-phosphate aldolase 2 (P58424; by sequence model)
- Escherichia coli O6:H1 (strain CFT073 / ATCC 700928 / UPEC): fsaB, Fructose-6-phosphate aldolase 2 (Q8FBA7; by sequence model); fsaA, Fructose-6-phosphate aldolase 1 (Q8FJL3; by sequence model)
- Klebsiella pneumoniae subsp. pneumoniae (strain ATCC 700721 / MGH 78578): fsa, Fructose-6-phosphate aldolase (A6TGD7; by sequence model)
- Klebsiella variicola (strain 342) (Klebsiella pneumoniae): fsa, Fructose-6-phosphate aldolase (B5XZ23; by sequence model)
- Macaca fascicularis (Crab-eating macaque) (Cynomolgus monkey): DCPH1, Damage-control phosphatase 1 (Q4R526; by similarity)
- Mus musculus (Mouse): Dcph1, Damage-control phosphatase 1 (A6H630; by similarity)
- Pimpla hypochondriaca (Parasitoid wasp): vpr2, Damage-control phosphatase 1 (Q8MMH3; by similarity)
- Rattus norvegicus (Rat): Dcph1, Damage-control phosphatase 1 (Q6AYT5; by similarity)
- Salmonella agona (strain SL483): fsa, Fructose-6-phosphate aldolase (B5F0U2; by sequence model)
- Salmonella arizonae (strain ATCC BAA-731 / CDC346-86 / RSK2980): fsa, Fructose-6-phosphate aldolase (A9MI17; by sequence model)
- Salmonella choleraesuis (strain SC-B67): fsa, Fructose-6-phosphate aldolase (Q57HA5; by sequence model)
- Salmonella dublin (strain CT_02021853): fsa, Fructose-6-phosphate aldolase (B5FPW2; by sequence model)
- Salmonella enteritidis PT4 (strain P125109): fsa, Fructose-6-phosphate aldolase (B5QXP2; by sequence model)
- Salmonella gallinarum (strain 287/91 / NCTC 13346): fsa, Fructose-6-phosphate aldolase (B5RF58; by sequence model)
- Salmonella heidelberg (strain SL476): fsa, Fructose-6-phosphate aldolase (B4TCP9; by sequence model)
- Salmonella newport (strain SL254): fsa, Fructose-6-phosphate aldolase (B4T0V8; by sequence model)
- Salmonella paratyphi A (strain AKU_12601): fsa, Fructose-6-phosphate aldolase (B5BJM7; by sequence model)
- Salmonella paratyphi A (strain ATCC 9150 / SARB42): fsa, Fructose-6-phosphate aldolase (Q5PK58; by sequence model)
- Salmonella paratyphi B (strain ATCC BAA-1250 / SPB7): fsa, Fructose-6-phosphate aldolase (A9N0F4; by sequence model)
- Salmonella paratyphi C (strain RKS4594): fsa, Fructose-6-phosphate aldolase (C0Q463; by sequence model)
- Salmonella schwarzengrund (strain CVM19633): fsa, Fructose-6-phosphate aldolase (B4TQG9; by sequence model)
- Salmonella typhi: fsa, Fructose-6-phosphate aldolase (Q8Z305; by sequence model)
- Salmonella typhimurium (strain LT2 / SGSC1412 / ATCC 700720): fsa, Fructose-6-phosphate aldolase (Q8ZKM8; by sequence model)
- Schizosaccharomyces pombe (strain 972 / ATCC 24843) (Fission yeast): SPCC1393.13, Damage-control phosphatase SPCC1393.13 (O94725; by similarity); SPAC806.04c, Damage-control phosphatase SPAC806.04c (Q9UT55; by similarity)
- Streptococcus pneumoniae (strain ATCC 700669 / Spain 23F-1): fsa, Probable fructose-6-phosphate aldolase (B8ZKS3; by sequence model)
- Streptococcus pneumoniae serotype 4 (strain ATCC BAA-334 / TIGR4): fsa, Probable fructose-6-phosphate aldolase (Q97SS2; by sequence model)
- Xenopus laevis (African clawed frog): dcph1, Damage-control phosphatase 1 (Q6AXB1; by similarity)
- Xenopus tropicalis (Western clawed frog) (Silurana tropicalis): dcph1, Damage-control phosphatase 1 (Q6DJA3; by similarity)

Literature: PMID:11120740
